Regulated entity: PKN2
Type: protein
Organism: Homo sapiens
Identifier: Q16513
Protein name: Serine/threonine-protein kinase N2

Curated causal relations that act on it:
- RHOA (Transforming protein RhoA) up-regulates the activity of PKN2 by binding.
  Evidence (PMID 27270401; Mus musculus, bone marrow-derived macrophage; no): PKNs bind to human pyrin and phosphorylate S208 and S242. Pyrin forms an inflammasome when mutant or in response to bacterial modification of the GTPase RhoA. We found that RhoA activated the serine-threonine kinases PKN1 and PKN2 that bind and phosphorylate pyrin. Phosphorylated pyrin bound to 14-3-3 proteins, regulatory proteins that in turn blocked the pyrin inflammasome.
- PDK1 ([Pyruvate dehydrogenase (acetyl-transferring)] kinase isozyme 1, mitochondrial) up-regulates the activity of PKN2 by phosphorylation at Thr816 (GYGDRTStFCGTPEF).
  Evidence (PMID 10753910; Homo sapiens, HEK-293 cell): PDK1 phosphorylates the PRKs at their conserved activation loop threonines (Thr-774 and Thr-816 for PRK1 and PRK2, respectively) both in vitro and in vivo.
- PDPK1 (3-phosphoinositide-dependent protein kinase 1) up-regulates PKN2 by phosphorylation at Thr816 (GYGDRTStFCGTPEF).
  Evidence (PMID 10753910; Homo sapiens): It is shown that activation in vitro and in vivo involves the activation loop phosphorylation of prk1/2 by 3-phosphoinositide-dependent protein kinase-1 (pdk1) /pdk1 phosphorylates the prks at their conserved activation loop threonines (thr-774 and thr-816 for prk1 and prk2, respectively)